Organism: Homo sapiens

Causal relations, from stimulus to outcome:
1. MEF2A (Myocyte-specific enhancer factor 2A) up-regulates the activity of MYOD1 by binding.
  Evidence (PMID 9418854; Homo sapiens, muscle, skeletal muscle): Myod-e protein heterodimers interact with mef2 proteins to synergistically activate myogenesis.
2. MEF2A increases the expression of MYF6 by transcriptional regulation.
  Evidence (PMID 7739551; Mus musculus): Myogenin and MEF2 function synergistically to activate the MRF4 promoter during myogenesis.
3. MEF2C (Myocyte-specific enhancer factor 2C) up-regulates Skeletal_muscle_differentiation (phenotype) (indirect).
  Evidence (PMID 10082551; Homo sapiens, muscle, skeletal muscle): During embryogenesis, the MEF2 genes are expressed throughout developing skeletal and cardiac muscle lineages, as well as in the nervous system (19, 42, 65, 68).MEF2C is the first member of the family to be expressed in developing muscle cell lineages, with transcripts appearing in precardiac cells by about embryonic day 7.75 and in skeletal muscle precursor cells within the myotome of the developing somites by embryonic day 8.5. Soon thereafter, the other MEF2 genes are expressed in overlapping patterns (19). After birth, the expression of MEF2A, -B, and -Dbecomes ubiquitous, whereas the expression of MEF2C becomes restricted to skeletal muscle, brain, and spleen
4. MEF2C up-regulates the activity of MYOD1 by binding.
  Evidence (PMID 9418854; Homo sapiens): Myod-e protein heterodimers interact with mef2 proteins to synergistically activate myogenesis.
5. MEF2C increases the expression of MYF6 by transcriptional regulation.
  Evidence (PMID 7739551; Mus musculus, C2C12 cell, myoblast): Myogenin and MEF2 function synergistically to activate the MRF4 promoter during myogenesis.
6. MEF2D (Myocyte-specific enhancer factor 2D) increases the expression of MYF6 by transcriptional regulation.
  Evidence (PMID 7739551; Mus musculus, C2C12 cell, myoblast): Myogenin and MEF2 function synergistically to activate the MRF4 promoter during myogenesis.
7. MYOD1 (Myoblast determination protein 1) up-regulates Skeletal_muscle_differentiation (phenotype) (indirect).
  Evidence (PMID 8288123; Homo sapiens): The myogenic regulators myod, myogenin, myf5, and mrf4 share -80% amino acid identity within a basic helix-loop-helix (bHLH) motif that mediates dimerization and dna binding. [...] myogenic bHLH proteins form heterodimers with ubiquitous bHLH proteins, known as e proteins, and activate the transcription of muscle-specific genes by binding to the e-box consensus sequence (canntg) in muscle gene promoters and enhancers.
8. MYOD1 increases the expression of MYOG by transcriptional regulation.
  Evidence (PMID 12694204; skeletal muscle): We conclude that MyoD is the major MRF that binds to the E-box from the myogenin promoter during differentiation.
  Evidence (PMID 18676376; Homo sapiens): provide a novel transcriptional paradigm for the first steps of myogenesis, where a calcineurin/NFATc3 pathway regulates myogenin induction in cooperation with MyoD during myogenesis.
  Evidence (PMID 15870273; Homo sapiens, muscle): We observed that the homeodomain factor pbx1, which cooperates with myod to stimulate myogenin expression, is constitutively bound to the myogenin promoter in a swi/snf-independent manner, suggesting a two-step mechanism in which myod initially interacts indirectly with the myogenin promoter and attracts chromatin-remodeling enzymes, which then facilitate direct binding by myod and other regulatory proteins.
  Evidence (PMID 15870273; skeletal muscle): We suggest that the interaction between MyoD and Pbx is necessary to initially target MyoD to the myogenin promoter
9. MYF6 (Myogenic factor 6) up-regulates Skeletal_muscle_differentiation (phenotype) (indirect).
  Evidence (PMID 8288123; Homo sapiens): The myogenic regulators myod, myogenin, myf5, and mrf4 share -80% amino acid identity within a basic helix-loop--helix (bhlh) motif that mediates dimerization and dna binding. / myogenic bhlh proteins form heterodimers with ubiquitous bhlh proteins, known as e proteins, and activate the transcription of muscle-specific genes by binding to the e-box consensus sequence (canntg) in muscle gene promoters and enhancers.
10. MYF6 up-regulates the activity of Skeletal_muscle_differentiation (phenotype) (indirect).
  Evidence (PMID 7532173; skeletal muscle): Finally, MRF4 may be responsible for the final myogenic events of the fully differentiated myofiber
11. MYOG (Myogenin) increases the expression of MYF6 by transcriptional regulation.
  Evidence (PMID 7739551; skeletal muscle): [...] confirming that myogenin binds to the E1 and E2 E boxes located in close proximity to the MRF4 transcription start site.
12. MYOG up-regulates Skeletal_muscle_differentiation (phenotype) (indirect).
  Evidence (PMID 28163303; Homo sapiens, skeletal muscle): During early stages of myogenesis, CIITA binds directly to myogenin (MYOG) and inactivates it, preventing MYOG-mediated induction of myogenic genes that are required for muscle differentiation and function
  Evidence (PMID 8288123; Homo sapiens, muscle): The myogenic regulators myod, myogenin, myf5, and mrf4 share -80% amino acid identity within a basic helix-loop--helix (bhlh) motif that mediates dimerization and dna binding. / myogenic bhlh proteins form heterodimers with ubiquitous bhlh proteins, known as e proteins, and activate the transcription of muscle-specific genes by binding to the e-box consensus sequence (canntg) in muscle gene promoters and enancers.
13. MYOG up-regulates the activity of Skeletal_muscle_differentiation (phenotype) (indirect).
  Evidence (PMID 7532173; skeletal muscle): These results suggest that at least initially, the muscle-forming regions contained cells with myogenic potential, and that this potential is lost in the myogenin mutants as development proceeds.
14. MYOG up-regulates MYOG by transcriptional regulation; target in SWI/SNF complex.
  Evidence (PMID 17194702; Homo sapiens): Upon the expression of myogenin, myogenin, mef2d, and brg1 localize to the myogenin promoter to maintain myogenin expression./ Swi/snf chromatin-remodeling activity is required for myogenin expression in differentiated skeletal muscle
15. MYOG destabilizes PAX7 (indirect).
  Evidence (PMID 17548510; Mus musculus, C3H10T1/2 cell): Indeed, we observed a reduction in Pax7 protein levels upon ectopic myogenin expression in MM14 myoblasts, even under proliferation conditions
16. PAX7 (Paired box protein Pax-7) increases the expression of MYOD1 by transcriptional regulation (indirect).
  Evidence (PMID 18854138; Homo sapiens): Our cell-based assays and in vitro studies reveal a tight codependent partnership between foxo3 and pax3/7 to coordinately recruit rna polymerase ii and form a preinitiation complex (pic) to activate myod transcription in myoblasts.
17. PAX7 destabilizes MYOD1 (indirect).
  Evidence (PMID 17548510; Mus musculus): Previously, we showed that Pax7 overexpression in adult primary myoblasts down-regulates MyoD and prevents myogenin induction, inhibiting myogenesis. We show that Pax7 prevents muscle differentiation independently of its transcriptional activity, affecting MyoD function. [...] Pax7 expression affects MyoD protein stability
18. PAX7 down-regulates Skeletal_muscle_differentiation (phenotype) (indirect).
  Evidence (PMID 22493066; Homo sapiens, skeletal muscle, satellite cell): Constitutive Notch Activation Upregulates Pax7 and Promotes the Self-Renewal of Skeletal Muscle Satellite Cells
19. PAX7 increases the expression of MYF5 by transcriptional regulation.
  Evidence (PMID 18066051): Together, these experiments indicate that Pax7 enforces satellite cell commitment by recruiting a HMT complex to Myf5, resulting in transcriptional activation.
  Evidence (PMID 29681515; Mus musculus): Carm1 specifically methylates Pax7 at multiple arginine residues in the N terminus of Pax7, facilitating the recruitment of the ASH2L:MLL1/2:WDR5:RBBP5 histone H3 lysine 4 (H3K4) methyltransferase complex to the proximal promoter of Myf5 resulting in permissive H3K4 tri-methylation (H3K4me3) of the surrounding chromatin
20. MYF5 (Myogenic factor 5) up-regulates Skeletal_muscle_differentiation (phenotype) (indirect).
  Evidence (PMID 8288123; Homo sapiens): The myogenic regulators myod, myogenin, myf5, and mrf4 share -80% amino acid identity within a basic helix-loop--helix (bhlh) motif that mediates dimerization and dna binding. / myogenic bhlh proteins form heterodimers with ubiquitous bhlh proteins, known as e proteins, and activate the transcription of muscle-specific genes by binding to the e-box consensus sequence (canntg) in muscle gene promoters and enhancers.
21. MYF5 up-regulates the activity of Proliferation (phenotype) (indirect).
  Evidence (PMID 17495111; skeletal muscle): In summary, the absence of Myf5 clearly reduced the initial expansion of satellite cell-derived transient amplifying cells and resulted in a shift of the ratio of satellite cell subpopulations but did not affect the specification and generation of specific subpopulations of satellite cell-derived cells such as reserve cells, amplifying cells, and differentiating mature myogenic cells.

Genes: MEF2A, MEF2C, MEF2D, MYF5, MYF6, MYOD1, MYOG, PAX7

Pathway: Satellite: Myogenic transcriptional cascade
SIGNOR pathway: SIGNOR-ScMTC

Upstream regulators of myogenesis establish a complex gene regulatory network that affects the muscle satellite cells fate. The expression of several transcription factors that take part into this network can lead to the activation, proliferation or differentiation of satellite cells. One important step is the MYOD up-regulation after satellite cell activation, that induces MYOG mRNA transcription and reduction of PAX7 protein levels, leading to the differentiation cascade of satellite cells.